Pathway: CTP biosynthesis via de novo pathway
Organism: Natranaerobius thermophilus (strain ATCC BAA-1301 / DSM 18059 / JW/NM-WN-LF)

Class: Pyrimidine metabolism

Sub-pathway: CTP from UDP
Step 2 of 2: CTP synthase, gene pyrG (Nther_2887), UniProt B2A3K5, EC 6.3.4.2
  UTP + L-glutamine + ATP + H2O = CTP + L-glutamate + ADP + phosphate + 2 H(+) [RHEA:26426]
  L-glutamine + H2O = L-glutamate + NH4(+) [RHEA:15889]
  UTP + NH4(+) + ATP = CTP + ADP + phosphate + 2 H(+) [RHEA:16597]
  Regulation: Allosterically activated by GTP, when glutamine is the substrate; GTP has no effect on the reaction when ammonia is the substrate. The allosteric effector GTP functions by stabilizing the protein conformation that binds the tetrahedral intermediate(s) formed during glutamine hydrolysis. Inhibited by the product CTP, via allosteric rather than competitive inhibition.
  Function: Catalyzes the ATP-dependent amination of UTP to CTP with either L-glutamine or ammonia as the source of nitrogen. Regulates intracellular CTP levels through interactions with the four ribonucleotide triphosphates.
  Evidence for the pathway: by sequence model
